Akap5 (MGI:MGI:2685104)
Organism: Mus musculus
Type: Gene Ontology causal activity model

Annotated activities:
- Akap5 has adenylate cyclase binding; input Adcy6; occurs in acinar cell; occurs in parotid gland [physical interaction: PMID 20164376]
- Akap5 acts causally upstream of or within amylase secretion (occurs in parotid gland; occurs in acinar cell) [mutant phenotype: PMID 20164376]
Other statements:
- Akap5 (located in cytoskeleton (part of parotid gland; part of acinar cell)) [direct assay: PMID 20164376]
- Akap5 (located in plasma membrane (part of parotid gland; part of acinar cell)) [direct assay: PMID 20164376]